Organism: Chloroflexus aggregans (strain MD-66 / DSM 9485)

Member: Formate--tetrahydrofolate ligase, gene fhs (Cagg_0024), UniProt B8GC03, EC 6.3.4.3
  (6S)-5,6,7,8-tetrahydrofolate + formate + ATP = (6R)-10-formyltetrahydrofolate + ADP + phosphate [RHEA:20221]
  Evidence for the pathway: by sequence model
Member: Bifunctional protein FolD, gene folD (Cagg_0060), UniProt B8GC39, EC 1.5.1.5, 3.5.4.9
  (6R)-5,10-methylene-5,6,7,8-tetrahydrofolate + NADP(+) = (6R)-5,10-methenyltetrahydrofolate + NADPH [RHEA:22812]
  (6R)-5,10-methenyltetrahydrofolate + H2O = (6R)-10-formyltetrahydrofolate + H(+) [RHEA:23700]
  Evidence for the pathway: by sequence model
Member: Serine hydroxymethyltransferase, gene glyA (Cagg_3468), UniProt B8G933, EC 2.1.2.1
  (6R)-5,10-methylene-5,6,7,8-tetrahydrofolate + glycine + H2O = (6S)-5,6,7,8-tetrahydrofolate + L-serine [RHEA:15481]
  Cofactors: pyridoxal 5'-phosphate
  Location: Cytoplasm
  Function: Catalyzes the reversible interconversion of serine and glycine with tetrahydrofolate (THF) serving as the one-carbon carrier. This reaction serves as the major source of one-carbon groups required for the biosynthesis of purines, thymidylate, methionine, and other important biomolecules. Also exhibits THF-independent aldolase activity toward beta-hydroxyamino acids, producing glycine and aldehydes, via a retro-aldol mechanism.
  Evidence for the pathway: by sequence model

Pathway: tetrahydrofolate interconversion (one-carbon metabolism) in Chloroflexus aggregans (strain MD-66 / DSM 9485).
